# PPARA (peroxisome proliferator activated receptor alpha)

Organism: Homo sapiens
Source: TRRUST v2
Content: regulatory links found by sentence-based text mining and checked by hand

Activated targets (9):
- ANGPTL4 (angiopoietin like 4): PMID 12099716, 15190076
- CETP (cholesteryl ester transfer protein): PMID 18481130
- CYP1A1 (cytochrome P450 family 1 subfamily A member 1): PMID 15521013
- LPL (lipoprotein lipase): PMID 10634806
- NFKBIA (NFKB inhibitor alpha): PMID 14976045, 11981037
- PDK4 (pyruvate dehydrogenase kinase 4): PMID 15955060
- PTGS2 (prostaglandin-endoperoxide synthase 2): PMID 11412039
- SERPINE1 (serpin family E member 1): PMID 15631825, 12667383
- UGT1A9 (UDP glucuronosyltransferase family 1 member A9): PMID 12582161

Repressed targets (11):
- CYP2C9 (cytochrome P450 family 2 subfamily C member 9): PMID 20178979
- SREBF2 (sterol regulatory element binding transcription factor 2): PMID 16946405
- APOBR (apolipoprotein B receptor): PMID 12700342
- CPT1A (carnitine palmitoyltransferase 1A): PMID 17150915
- MMP9 (matrix metallopeptidase 9): PMID 21840940
- APOC3 (apolipoprotein C3): PMID 10494028, 11007963
- IL6R (interleukin 6 receptor): PMID 14764586
- ACSL1 (acyl-CoA synthetase long chain family member 1): PMID 17150915
- TXNIP (thioredoxin interacting protein): PMID 18848838
- UCP1 (uncoupling protein 1): PMID 11875072
- PLIN2 (perilipin 2): PMID 17150915

Targets reported both ways (1):
- APOB (apolipoprotein B): PMID 11925428, 16542871

Targets, direction not stated (18):
- ACADL (acyl-CoA dehydrogenase long chain): PMID 20110263
- ACOX1 (acyl-CoA oxidase 1): PMID 20110263
- APOA4 (apolipoprotein A4): PMID 19433068
- APOA5 (apolipoprotein A5): PMID 16448983
- CD36 (CD36 molecule (CD36 blood group)): PMID 16713233, 20110263
- CGB5 (chorionic gonadotropin subunit beta 5): PMID 11564716
- FABP4 (fatty acid binding protein 4): PMID 19717768
- G0S2 (G0/G1 switch 2): PMID 20110263
- HMOX1 (heme oxygenase 1): PMID 17413033
- IGFBP1 (insulin like growth factor binding protein 1): PMID 20110263
- IL6 (interleukin 6): PMID 15001458
- MLYCD (malonyl-CoA decarboxylase): PMID 16434556
- SLC25A20 (solute carrier family 25 member 20): PMID 19748481
- SLC9A1 (solute carrier family 9 member A1): PMID 19958503
- SOD2 (superoxide dismutase 2): PMID 19958503
- STAT5A (signal transducer and activator of transcription 5A): PMID 21542777
- SULT2A1 (sulfotransferase family 2A member 1): PMID 20110263
- TUBA1B (tubulin alpha 1b): PMID 23029400
